# rhotekin
KEGG ortholog K24024
Symbol: RTKN

Functional classification:
  KEGG Orthology (KO) > Brite Hierarchies > Protein families: signaling and cellular processes > Domain-containing proteins not elsewhere classified
  Domain-containing proteins not elsewhere classified > Pleckstrin homology (PH) domain-containing proteins > Other PH domain-containing proteins

Genes in model organisms:
  Homo sapiens (human): RTKN2, RTKN
  Mus musculus (house mouse): Rtkn2, Rtkn
  Caenorhabditis elegans (nematode): C07B5.4
  Rattus norvegicus (rat): Rtkn, Rtkn2
  Danio rerio (zebrafish): rtknb, rtkn2, rtkna

References:
  Fu Q et al. Molecular cloning, expression characterization, and mapping of a novel putative inhibitor of rho GTPase activity, RTKN, to D2S145-D2S286. Genomics 66:328-32 (2000) doi:10.1006/geno.2000.6212
  Collier FM et al. Identification and characterization of a lymphocytic Rho-GTPase effector: rhotekin-2. Biochem Biophys Res Commun 324:1360-9 (2004) doi:10.1016/j.bbrc.2004.09.205
